Caption: Chemerin/GPR1 signaling suppresses progesterone synthesis and secretion during follicle/corpus luteum development and luteolysis in mice. (A) Chemerin could suppress progesterone synthesis through its receptor GPR1 during follicle and corpus luteum development in mice, the process go through PI3K pathway and effect some key enzymes such as StAR, P450scc, and 3-HSD in the synthesis of progesterone. (B) PGF2α lead to caspase-3, highly expressed, further induced luteolysis and progesterone level significantly decreased. Chemerin cooperate with this process through its receptor GPR1.
Paper: The role of GPR1 signaling in mice corpus luteum. Ya-Li Yang, et al. J Endocrinol. 2016 Jul;230(1):55-65. PMC5064765, F8
Pathway figure: Chemerin/GPR1 signaling suppresses progesterone synthesis and secretion during follicle/corpus luteum development and luteolysis in mice
